Glutathione biosynthesis in Salmonella enteritidis PT4 (strain P125109)

Class: Sulfur metabolism

Sub-pathway: glutathione from L-cysteine and L-glutamate
Step 1 of 2: Glutamate--cysteine ligase, gene gshA (SEN2663), UniProt B5QV72, EC 6.3.2.2
  L-cysteine + L-glutamate + ATP = gamma-L-glutamyl-L-cysteine + ADP + phosphate + H(+) [RHEA:13285]
  Evidence for the pathway: by sequence model
